Myeloid Cells in GBM Immunosuppression
The Role of Myeloid Cells in GBM Immunosuppression. Ya-Jui Lin, et al. Front Immunol. 2022;13:887781. PMC9192945, F1

Myeloid cells within glioma microenvironment. Gliomas are composed of different types of myeloid immune cells which promote tumor progression, including MDSCs, GAMs, GANs, and GADCs. Each of these cell types contributes to glioma progression in unique ways. (A) Both G-MDSC and M-MDSC recruitments contribute to T cell inactivation and inhibition cytotoxicity of glioma cells. BATF-2 on G-MDSC and sulforaphane on M-MDSC could cause inhibitory effect and further prevent from T cell inactivation and glioma progression. (B) GAMs engage in significant bidirectional crosstalk with glioma cells. Glioma cells release cytokines and chemoattractants to recruit GAMs to the glioma microenvironment, and M2 GAMs in turn supply pro-tumorigenic and pro-survival factors. In addition, GM-CSF promote GAMs’ mitochondrial reprograming that sway between M1 and M2 inflammatory response leading to glioma resistance. (C) GANs can be reprogrammed to express pro-tumor phenotype (N2) with TGFβ signaling in the TME to facilitate tumor growth through NE and MMP9 secretion. The release of the pro-angiogenic factors BV8 and the S100 proteins (S100A8 and S100A9) by N2 GANs activate VEGFA to promote tumor growth. Glioma cells can induce NETs formation via IL-8 production. NETs are correlated with glioma progression and prognosis through a HMGB1/RAGE/IL-8 axis. (D) A variety of signaling molecules alter GADC migration, infiltration of the TME, maturation, and function. FGL2 and CCL2 secreted by GAMs and GADCs induce Treg activity, which suppresses antigen presentation function of GADCs. MIF, also secreted by GAMs, inhibits GADC maturation as well as migration and infiltration to the TME. The STAT3 signaling pathway inhibits GADC maturation, as does VEGF through inhibition of costimulatory factors CD80 and CD86. VEGF is expressed by tumor cells and influenced by mutant IDH1 and IDH2, as well as altered metabolism in the TME.

Text mining of the figure suggests these Homo sapiens genes: BATF2, CD33, CD14, CD63, CD86, CCL2, FGL2, MIF, CXCR2, CXCL8, CXCL1, MMP9, STAT3, CD80, IDH1, IDH2
